AM6545
Mus musculus, Comparative Toxicogenomics Database, MeSH C551825

AM6545 results in increased phosphorylation of protein:
- Akt1, Mapk1, Mapk3, Mtor (PMID 39216835)

AM6545 results in decreased phosphorylation of protein:
- Prkar2a (PMID 39216835)

Interactions in context:
- AM6545 inhibits the reaction [Ethanol results in increased expression of AGER mRNA] (PMID 39251147)
- AM6545 inhibits the reaction [Streptozocin results in increased expression of AGTR1A mRNA] (PMID 30184259)
- AM6545 inhibits the reaction [Streptozocin results in increased expression of AGTR1A protein] (PMID 30184259)
- [Perindopril co-treated with AM6545] inhibits the reaction [Streptozocin results in increased expression of AGTR1A protein] (PMID 30184259)
- AM6545 inhibits the reaction [Streptozocin results in increased expression of ALB protein] (PMID 30184259)
- AM6545 inhibits the reaction [(3R)-((2,3-dihydro-5-methyl-3-((4-morpholinyl)methyl)pyrrolo-(1,2,3-de)-1,4-benzoxazin-6-yl)(1-naphthalenyl))methanone affects the expression of ARG1 mRNA] (PMID 30184259)
- AM6545 inhibits the reaction [Streptozocin results in decreased expression of ARG1 mRNA] (PMID 30184259)
- Perindopril inhibits the reaction [AM6545 inhibits the reaction [Streptozocin results in decreased expression of ARG1 mRNA]] (PMID 30184259)
- [AM6545 co-treated with Perindopril] inhibits the reaction [Streptozocin results in increased expression of CCL2 mRNA] (PMID 30184259)
- [AM6545 co-treated with Perindopril] inhibits the reaction [Streptozocin results in increased expression of CCL2 protein] (PMID 30184259)
- AM6545 inhibits the reaction [Streptozocin results in increased expression of CCL3 mRNA] (PMID 30184259)
- AM6545 promotes the reaction [Perindopril inhibits the reaction [Streptozocin results in increased expression of CCL3 mRNA]] (PMID 30184259)
- Perindopril promotes the reaction [AM6545 inhibits the reaction [Streptozocin results in increased expression of CCL3 mRNA]] (PMID 30184259)
- [AM6545 co-treated with Perindopril] inhibits the reaction [Streptozocin results in increased expression of CCR2 mRNA] (PMID 30184259)
- AM6545 inhibits the reaction [Streptozocin results in increased expression of CCR2 mRNA] (PMID 30184259)
- AM6545 inhibits the reaction [Streptozocin results in decreased expression of CD163 mRNA] (PMID 30184259)
- AM6545 promotes the reaction [Perindopril inhibits the reaction [Streptozocin results in decreased expression of CD163 mRNA]] (PMID 30184259)
- Perindopril promotes the reaction [AM6545 inhibits the reaction [Streptozocin results in decreased expression of CD163 mRNA]] (PMID 30184259)
- AM6545 inhibits the reaction [Streptozocin results in increased expression of CD68 mRNA] (PMID 30184259)
- AM6545 promotes the reaction [Perindopril inhibits the reaction [Streptozocin results in increased expression of CD68 mRNA]] (PMID 30184259)
- Perindopril promotes the reaction [AM6545 inhibits the reaction [Streptozocin results in increased expression of CD68 mRNA]] (PMID 30184259)
- AM6545 affects the reaction [Ethanol affects the expression of CNR1 protein] (PMID 39251147)
- AM6545 affects the reaction [Ethanol affects the expression of CNR2 protein] (PMID 39251147)
- [AM6545 co-treated with Perindopril] inhibits the reaction [Streptozocin results in increased expression of FN1 mRNA] (PMID 30184259)
- AM6545 inhibits the reaction [Streptozocin results in increased expression of FN1 mRNA] (PMID 30184259)
- AM6545 inhibits the reaction [Streptozocin results in increased expression of FN1 protein] (PMID 30184259)
- AM6545 inhibits the reaction [Ethanol results in increased expression of HMGB1 mRNA] (PMID 39251147)
- AM6545 inhibits the reaction [Streptozocin results in increased expression of ICAM1 mRNA] (PMID 30184259)
- AM6545 inhibits the reaction [Streptozocin results in increased expression of ICAM1 protein] (PMID 30184259)
- AM6545 promotes the reaction [Perindopril inhibits the reaction [Streptozocin results in increased expression of ICAM1 mRNA]] (PMID 30184259)
- AM6545 promotes the reaction [Perindopril inhibits the reaction [Streptozocin results in increased expression of ICAM1 protein]] (PMID 30184259)
- Perindopril promotes the reaction [AM6545 inhibits the reaction [Streptozocin results in increased expression of ICAM1 mRNA]] (PMID 30184259)
- Perindopril promotes the reaction [AM6545 inhibits the reaction [Streptozocin results in increased expression of ICAM1 protein]] (PMID 30184259)
- AM6545 inhibits the reaction [Ethanol results in increased expression of IL1B mRNA] (PMID 39251147)
- AM6545 inhibits the reaction [Streptozocin results in decreased expression of MRC1 mRNA] (PMID 30184259)
- AM6545 promotes the reaction [Perindopril inhibits the reaction [Streptozocin results in decreased expression of MRC1 mRNA]] (PMID 30184259)
- Perindopril promotes the reaction [AM6545 inhibits the reaction [Streptozocin results in decreased expression of MRC1 mRNA]] (PMID 30184259)
- AM6545 inhibits the reaction [Streptozocin results in increased expression of NOS2 mRNA] (PMID 30184259)
- AM6545 promotes the reaction [Perindopril inhibits the reaction [Streptozocin results in increased expression of NOS2 mRNA]] (PMID 30184259)
- Perindopril promotes the reaction [AM6545 inhibits the reaction [Streptozocin results in increased expression of NOS2 mRNA]] (PMID 30184259)
- AM6545 inhibits the reaction [Streptozocin results in decreased expression of NPHS1 mRNA] (PMID 30184259)
- AM6545 inhibits the reaction [Streptozocin results in decreased expression of NPHS1 protein] (PMID 30184259)
- AM6545 promotes the reaction [Perindopril inhibits the reaction [Streptozocin results in decreased expression of NPHS1 mRNA]] (PMID 30184259)
- AM6545 promotes the reaction [Perindopril inhibits the reaction [Streptozocin results in decreased expression of NPHS1 protein]] (PMID 30184259)
- Perindopril promotes the reaction [AM6545 inhibits the reaction [Streptozocin results in decreased expression of NPHS1 mRNA]] (PMID 30184259)
- Perindopril promotes the reaction [AM6545 inhibits the reaction [Streptozocin results in decreased expression of NPHS1 protein]] (PMID 30184259)
- AM6545 inhibits the reaction [Streptozocin results in decreased expression of NPHS2 mRNA] (PMID 30184259)
- AM6545 inhibits the reaction [Streptozocin results in decreased expression of NPHS2 protein] (PMID 30184259)
- AM6545 promotes the reaction [Perindopril inhibits the reaction [Streptozocin results in decreased expression of NPHS2 mRNA]] (PMID 30184259)
- AM6545 promotes the reaction [Perindopril inhibits the reaction [Streptozocin results in decreased expression of NPHS2 protein]] (PMID 30184259)
- Perindopril promotes the reaction [AM6545 inhibits the reaction [Streptozocin results in decreased expression of NPHS2 mRNA]] (PMID 30184259)
- Perindopril promotes the reaction [AM6545 inhibits the reaction [Streptozocin results in decreased expression of NPHS2 protein]] (PMID 30184259)
- AM6545 inhibits the reaction [Ethanol results in increased expression of TNF mRNA] (PMID 39251147)
- AM6545 inhibits the reaction [Streptozocin results in increased expression of TNF mRNA] (PMID 30184259)
- AM6545 inhibits the reaction [Streptozocin results in increased expression of TNF protein] (PMID 30184259)
- AM6545 promotes the reaction [Perindopril inhibits the reaction [Streptozocin results in increased expression of TNF mRNA]] (PMID 30184259)
- AM6545 promotes the reaction [Perindopril inhibits the reaction [Streptozocin results in increased expression of TNF protein]] (PMID 30184259)
- Perindopril promotes the reaction [AM6545 inhibits the reaction [Streptozocin results in increased expression of TNF mRNA]] (PMID 30184259)
- Perindopril promotes the reaction [AM6545 inhibits the reaction [Streptozocin results in increased expression of TNF protein]] (PMID 30184259)

Effects on cell and tissue processes:
- AM6545 inhibits the reaction [Streptozocin results in increased cell migration], in Kidney Glomerulus, Monocytes (PMID 30184259)
- AM6545 promotes the reaction [Perindopril inhibits the reaction [Streptozocin results in increased cell migration]], in Kidney Glomerulus, Monocytes (PMID 30184259)
- Perindopril promotes the reaction [AM6545 inhibits the reaction [Streptozocin results in increased cell migration]], in Kidney Glomerulus, Monocytes (PMID 30184259)
- AM6545 inhibits the reaction [Streptozocin results in increased macrophage migration], in Kidney Glomerulus, Macrophages (PMID 30184259)
- AM6545 promotes the reaction [Perindopril inhibits the reaction [Streptozocin results in increased macrophage migration]], in Kidney Glomerulus, Macrophages (PMID 30184259)
- Perindopril promotes the reaction [AM6545 inhibits the reaction [Streptozocin results in increased macrophage migration]], in Kidney Glomerulus, Macrophages (PMID 30184259)
- AM6545 inhibits the reaction [[Ethanol affects response to Gram-negative bacterium] which results in increased expression of IL1B protein], in Lung (PMID 39251147)
- AM6545 inhibits the reaction [[Ethanol affects response to Gram-negative bacterium] which results in increased expression of IL6 protein], in Lung (PMID 39251147)
- AM6545 inhibits the reaction [[Ethanol affects response to Gram-negative bacterium] which results in increased expression of TNF protein], in Lung (PMID 39251147)
